# TDP-megosamine glycosyltransferase auxiliary protein
KEGG ortholog K19698
Symbol: megDVI

Reactions catalysed
* Erythromycin C + dTDP-L-megosamine <=> Megalomicin A + dTDP (R06506)

Pathways
* Biosynthesis of 12-, 14- and 16-membered macrolides (map00522)
* Biosynthesis of secondary metabolites (map01110)

References
* Useglio M et al. TDP-L-megosamine biosynthesis pathway elucidation and megalomicin a production in Escherichia coli. Appl Environ Microbiol 76:3869-77 (2010) doi:10.1128/AEM.03083-09
* Volchegursky Y et al. Biosynthesis of the anti-parasitic agent megalomicin: transformation of erythromycin to megalomicin in Saccharopolyspora erythraea. Mol Microbiol 37:752-62 (2000) doi:10.1046/j.1365-2958.2000.02059.x
